Reaction: phytanoyl-CoA(4-) [side 1] + H(+) [side 2] + ADP [side 2] + phosphate [side 2] = phytanoyl-CoA(4-) [side 2] + ATP [side 2] + H2O [side 2]
Mass and charge balanced. Transport between compartments.

The same reaction in each source database:
- BiGG: ADP C10H12N5O10P2 [cytosol] + H+ [cytosol] + Phosphate [cytosol] + Phytanoyl-CoA(4-) [peroxisome] = ATP C10H12N5O13P3 [cytosol] + H2O H2O [cytosol] + Phytanoyl-CoA(4-) [cytosol]
- VMH: Water [cytosol] + ATP [cytosol] + phytanoyl-CoA(4-) [cytosol] => h [cytosol] + ADP [cytosol] + hydrogenphosphate [cytosol] + phytanoyl-CoA(4-) [peroxisome]

Names: Transport of phytanoylcoa from cytosol to peroxisomes.

Source identifiers: BiGG SCP21cx, VMH SCP21cx
MetaNetX MNXR104292
